Organism: Citrobacter koseri (strain ATCC BAA-895 / CDC 4225-83 / SGSC4696)

Sub-pathway: 5-amino-1-(5-phospho-D-ribosyl)imidazole-4-carboxamide from 5-amino-1-(5-phospho-D-ribosyl)imidazole-4-carboxylate
Step 1 of 2: Phosphoribosylaminoimidazole-succinocarboxamide synthase, gene purC (CKO_00311), UniProt A8ADB1, EC 6.3.2.6
  5-amino-1-(5-phospho-D-ribosyl)imidazole-4-carboxylate + L-aspartate + ATP = (2S)-2-[5-amino-1-(5-phospho-beta-D-ribosyl)imidazole-4-carboxamido]succinate + ADP + phosphate + 2 H(+) [RHEA:22628]
  Evidence for the pathway: by sequence model

Sub-pathway: 5-formamido-1-(5-phospho-D-ribosyl)imidazole-4-carboxamide from 5-amino-1-(5-phospho-D-ribosyl)imidazole-4-carboxamide (10-formyl THF route)
Step 1 of 1: Bifunctional purine biosynthesis protein PurH, gene purH (CKO_02983), UniProt A8AKS0, EC 2.1.2.3, 3.5.4.10
  (6R)-10-formyltetrahydrofolate + 5-amino-1-(5-phospho-beta-D-ribosyl)imidazole-4-carboxamide = 5-formamido-1-(5-phospho-D-ribosyl)imidazole-4-carboxamide + (6S)-5,6,7,8-tetrahydrofolate [RHEA:22192]
  IMP + H2O = 5-formamido-1-(5-phospho-D-ribosyl)imidazole-4-carboxamide [RHEA:18445]
  Evidence for the pathway: by sequence model

Sub-pathway: IMP from 5-formamido-1-(5-phospho-D-ribosyl)imidazole-4-carboxamide
Step 1 of 1: Bifunctional purine biosynthesis protein PurH, gene purH (CKO_02983), UniProt A8AKS0, EC 2.1.2.3, 3.5.4.10
  (6R)-10-formyltetrahydrofolate + 5-amino-1-(5-phospho-beta-D-ribosyl)imidazole-4-carboxamide = 5-formamido-1-(5-phospho-D-ribosyl)imidazole-4-carboxamide + (6S)-5,6,7,8-tetrahydrofolate [RHEA:22192]
  IMP + H2O = 5-formamido-1-(5-phospho-D-ribosyl)imidazole-4-carboxamide [RHEA:18445]
  Evidence for the pathway: by sequence model

Pathway: IMP biosynthesis via de novo pathway (purine metabolism) in Citrobacter koseri (strain ATCC BAA-895 / CDC 4225-83 / SGSC4696).
